The Mycobacterial Outer Membrane Calcium Channel (CpnT) Family (TC 1.B.99)
============================================================

Transporter Classification Database family. Class 1: Channels/Pores; subclass 1.B: β-Barrel Porins. 8 transport systems.

1.B.99.1.1  The nutrient outer membrane channel, CpnT, of 846 aas and 1 N=terminal TMS and possibly two more TMSs at about residues 220 and 270. It can be mutated to serve as a Ca2+ channel and promote cell death (D'Elia and Weinrauch 2023).
  Example: CpnT of Mycobacterium tuberculosis
  Protein: cpnT (O05442) - Outer membrane channel protein CpnT - Mycobacterium tuberculosis (strain ATCC 25618 / H37Rv) - Secreted

1.B.99.1.2  Uncharacterized protein of 426 aas with two putative TMSs, one N-terminal and one at residues 250. Only the first domain, the outer membrane channel domain, presumably specific for nutrients, is present, not the toxin domain which is the C-terminal domain of CpnT (TC#1.B.164.1.1).
  Example: UP of Nocardia araoensis
  Protein: WP_039795528.1 - hypothetical protein - Nocardia araoensis - 1 TMS

1.B.99.1.3  Uncharacterized protein of 475 aas and 2 or possibly 3 TMSs, one at the N-terminus, one at about residue 220, and possibly a third (with less hydrophobicity) at about residue 270.
  Example: UP of Gordonia rubripertincta
  Protein: NKY61447.1 - TNT domain-containing protein - Gordonia rubripertincta - 1 TMS

1.B.99.1.4  Uncharacterized protein of 475 aas and 2 or 3 TMSs, one at the N-terminus of the protein and one or two are residues 320 - 370.
  Example: UP of Streptomyces tanashiensis
  Protein: WP_189804580.1 - restriction endonuclease fold toxin-2 domain-containing protein - Streptomyces tanashiensis

1.B.99.1.5  Uncharacterized protein of 496 aas and posibly 2 TMSs + several smaller hydrophobicity peaks that could be TMSs.
  Example: UP of Vibrio cholerae
  Protein: MUK02663.1 - hypothetical protein GM708_12425 - Vibrio cholerae

1.B.99.1.6  Uncharacterized protein of 1362 aas with 2 strongly hydrophobic putative TMSs between residues 270 and 320, followed by 4 more putative TMSs of much lower hydrophobicity between residues 340 and 430.
  Example: UP of Microbacterium sp. GCS4
  Protein: KNY05426.1 - hypothetical protein AKH00_13890 - Microbacterium sp. GCS4 - 4 TMS

1.B.99.1.7  Uncharacterized protein of 499 aas and 4 putative TMSs between residues 240 and 330.
  Example: UP of Aeromicrobium sp. (soil metagenome)
  Protein: MCW2751303.1 - MAG: hypothetical protein JWR83_2413 - Aeromicrobium sp. - 4 TMS

1.B.99.1.8  Colicin D domain-containing protein of 453 aas and 2 TMSs between residues 160 and 320.
  Example: UP of Saccharopolyspora erythraea
  Protein: WP_211900787.1 - colicin D domain-containing protein - Saccharopolyspora erythraea - 1 TMS